Targets of CYC8
Saccharomyces cerevisiae S288C, Saccharomyces Genome Database

Regulator gene: YBR112C, transcription regulator CYC8

Targets (196):
- SNC1 (YAL030W), SNAP receptor SNC1: chromatin immunoprecipitation-chip, cellular response to heat
- BDH2 (YAL061W), putative dehydrogenase BDH2: chromatin immunoprecipitation-chip, cellular response to heat
- LAA2 (YBL010C), Laa2p: chromatin immunoprecipitation-chip, cellular response to heat
- RIB1 (YBL033C), GTP cyclohydrolase II: chromatin immunoprecipitation-chip, cellular response to heat
- FUR4 (YBR021W), uracil permease: chromatin immunoprecipitation-chip, cellular response to heat
- ETR1 (YBR026C), enoyl-: chromatin immunoprecipitation-chip, cellular response to heat
- CHS2 (YBR038W), chitin synthase CHS2: chromatin immunoprecipitation-chip, cellular response to heat
- REB1 (YBR049C), DNA-binding protein REB1: chromatin immunoprecipitation-chip, cellular response to heat
- TIP1 (YBR067C), putative lipase: chromatin immunoprecipitation-chip, cellular response to heat
- HSP26 (YBR072W), chaperone protein HSP26: chromatin immunoprecipitation-chip, cellular response to heat
- YBR085C-A, uncharacterized protein: chromatin immunoprecipitation-chip, cellular response to heat
- VID24 (YBR105C), glucose-induced degradation complex subunit VID24: chromatin immunoprecipitation-chip, cellular response to heat
- SND3 (YBR106W), Snd3p: chromatin immunoprecipitation-chip, cellular response to heat
- CYC8 (YBR112C), transcription regulator CYC8: chromatin immunoprecipitation-chip, cellular response to heat
- GRS1 (YBR121C), glycine--tRNA ligase: chromatin immunoprecipitation-chip, cellular response to heat
- PTC4 (YBR125C), type 2C protein phosphatase PTC4: chromatin immunoprecipitation-chip, cellular response to heat
- YBR138C, uncharacterized protein: chromatin immunoprecipitation-chip, cellular response to heat
- ATG42 (YBR139W), carboxypeptidase C: chromatin immunoprecipitation-chip, cellular response to heat
- EHT1 (YBR177C), medium-chain fatty acid ethyl ester synthase/esterase: chromatin immunoprecipitation-chip, cellular response to heat
- YPC1 (YBR183W), phytoceramidase: chromatin immunoprecipitation-chip, cellular response to heat
- PYC2 (YBR218C), pyruvate carboxylase 2: chromatin immunoprecipitation-chip, cellular response to heat
- YBR219C, uncharacterized protein: chromatin immunoprecipitation-chip, cellular response to heat
- SWC5 (YBR231C), Swc5p: chromatin immunoprecipitation-chip, cellular response to heat
- HSP30 (YCR021C), Hsp30p: chromatin immunoprecipitation-chip, cellular response to heat
- MATALPHA1 (YCR040W), transcriptional co-activator mating type protein alpha: chromatin immunoprecipitation-chip, cellular response to heat
- OSH2 (YDL019C), oxysterol-binding protein related protein OSH2: chromatin immunoprecipitation-chip, cellular response to heat
- MRK1 (YDL079C), putative serine/threonine protein kinase MRK1: chromatin immunoprecipitation-chip, cellular response to heat
- YDL085C-A, uncharacterized protein: chromatin immunoprecipitation-chip, cellular response to heat
- NDE2 (YDL085W), NADH-ubiquinone reductase (H(+)-translocating) NDE2: chromatin immunoprecipitation-chip, cellular response to heat
- BUG1 (YDL099W), Bug1p: chromatin immunoprecipitation-chip, cellular response to heat
- YDL124W, aldo-keto reductase superfamily protein: chromatin immunoprecipitation-chip, cellular response to heat
- RGT2 (YDL138W), glucose sensor: chromatin immunoprecipitation-chip, cellular response to heat
- IPF1 (YDL176W), Gid12p: chromatin immunoprecipitation-chip, cellular response to heat
- RSM10 (YDR041W), mitochondrial 37S ribosomal protein uS10m RSM10: chromatin immunoprecipitation-chip, cellular response to heat
- NRG1 (YDR043C), transcriptional regulator NRG1: chromatin immunoprecipitation-chip, cellular response to heat
- TPS2 (YDR074W), trehalose-phosphatase TPS2: chromatin immunoprecipitation-chip, cellular response to heat
- PPH3 (YDR075W), phosphoprotein phosphatase PP4 catalytic subunit PPH3: chromatin immunoprecipitation-chip, cellular response to heat
- AFR1 (YDR085C), Afr1p: chromatin immunoprecipitation-chip, cellular response to heat
- VTC5 (YDR089W), Vtc5p: chromatin immunoprecipitation-chip, cellular response to heat
- SAC6 (YDR129C), fimbrin: chromatin immunoprecipitation-chip, cellular response to heat
- HSP42 (YDR171W), heat shock protein HSP42: chromatin immunoprecipitation-chip, cellular response to heat
- AHA1 (YDR214W), Aha1p: chromatin immunoprecipitation-chip, cellular response to heat
- YDR246W-A, uncharacterized protein: chromatin immunoprecipitation-chip, cellular response to heat
- HSP78 (YDR258C), chaperone ATPase HSP78: chromatin immunoprecipitation-chip, cellular response to heat
- YRA1 (YDR381W), RNA-binding protein YRA1: chromatin immunoprecipitation-chip, cellular response to heat
- RVS167 (YDR388W), amphiphysin: chromatin immunoprecipitation-chip, cellular response to heat
- MRP20 (YDR405W), mitochondrial 54S ribosomal protein uL23m MRP20: chromatin immunoprecipitation-chip, cellular response to heat
- RPN9 (YDR427W), proteasome regulatory particle lid subunit RPN9: chromatin immunoprecipitation-chip, cellular response to heat
- EMI2 (YDR516C), putative glucokinase: chromatin immunoprecipitation-chip, cellular response to heat
- GRH1 (YDR517W), Grh1p: chromatin immunoprecipitation-chip, cellular response to heat
- GLC3 (YEL011W), 1,4-alpha-glucan branching enzyme: chromatin immunoprecipitation-chip, cellular response to heat
- PMP2 (YEL017C-A), proteolipid ATPase: chromatin immunoprecipitation-chip, cellular response to heat
- YER053C-A, uncharacterized protein: chromatin immunoprecipitation-chip, cellular response to heat
- HIS1 (YER055C), ATP phosphoribosyltransferase: chromatin immunoprecipitation-chip, cellular response to heat
- GPP2 (YER062C), glycerol-1-phosphatase GPP2: chromatin immunoprecipitation-chip, cellular response to heat
- RGI1 (YER067W), Rgi1p: chromatin immunoprecipitation-chip, cellular response to heat
- MET6 (YER091C), 5-methyltetrahydropteroyltriglutamate-homocysteine S-methyltransferase: chromatin immunoprecipitation-chip, cellular response to heat
- IES5 (YER092W), Ies5p: chromatin immunoprecipitation-chip, cellular response to heat
- SSA4 (YER103W), Hsp70 family chaperone SSA4: chromatin immunoprecipitation-chip, cellular response to heat
- RTT105 (YER104W), Rtt105p: chromatin immunoprecipitation-chip, cellular response to heat
- SCC4 (YER147C), cohesin-loading factor complex subunit SCC4: chromatin immunoprecipitation-chip, cellular response to heat
- DAK2 (YFL053W), dihydroxyacetone kinase: chromatin immunoprecipitation-chip, cellular response to heat
- GSY1 (YFR015C), glycogen (starch) synthase GSY1: chromatin immunoprecipitation-chip, cellular response to heat
- HXK1 (YFR053C), hexokinase 1: chromatin immunoprecipitation-chip, cellular response to heat
- PMC1 (YGL006W), calcium-transporting ATPase PMC1: chromatin immunoprecipitation-chip, cellular response to heat
- NSA1 (YGL111W), ribosome biosynthesis protein NSA1: chromatin immunoprecipitation-chip, cellular response to heat
- BUD13 (YGL174W), Bud13p: chromatin immunoprecipitation-chip, cellular response to heat
- MTL1 (YGR023W), Mtl1p: chromatin immunoprecipitation-chip, cellular response to heat
- YGR035C, uncharacterized protein: chromatin immunoprecipitation-chip, cellular response to heat
- TFC4 (YGR047C), transcription factor TFIIIC subunit TFC4: chromatin immunoprecipitation-chip, cellular response to heat
- UFD1 (YGR048W), polyubiquitin-binding protein UFD1: chromatin immunoprecipitation-chip, cellular response to heat
- FMP48 (YGR052W), protein kinase FMP48: chromatin immunoprecipitation-chip, cellular response to heat
- MUP1 (YGR055W), Mup1p: chromatin immunoprecipitation-chip, cellular response to heat
- YGR067C, uncharacterized protein: chromatin immunoprecipitation-chip, cellular response to heat
- PIL1 (YGR086C), lipid-binding protein PIL1: chromatin immunoprecipitation-chip, cellular response to heat
- YGR146C-A, uncharacterized protein: chromatin immunoprecipitation-chip, cellular response to heat
- RTS3 (YGR161C), Rts3p: chromatin immunoprecipitation-chip, cellular response to heat
- YGR161W-C, uncharacterized protein: chromatin immunoprecipitation-chip, cellular response to heat
- TDA10 (YGR205W), putative ATP-dependent kinase: chromatin immunoprecipitation-chip, cellular response to heat
- IMA1 (YGR287C), oligo-1,6-glucosidase IMA1: chromatin immunoprecipitation-chip, cellular response to heat
- MRP4 (YHL004W), mitochondrial 37S ribosomal protein uS2m MRP4: chromatin immunoprecipitation-chip, cellular response to heat
- AIM17 (YHL021C), Aim17p: chromatin immunoprecipitation-chip, cellular response to heat
- RIM4 (YHL024W), Rim4p: chromatin immunoprecipitation-chip, cellular response to heat
- LAM4 (YHR080C), Lam4p: chromatin immunoprecipitation-chip, cellular response to heat
- PAL2 (YHR097C), Pal2p: chromatin immunoprecipitation-chip, cellular response to heat
- GRE3 (YHR104W), trifunctional aldehyde reductase/xylose reductase/glucose 1-dehydrogenase (NADP(+)): chromatin immunoprecipitation-chip, cellular response to heat
- APE4 (YHR113W), aspartyl aminopeptidase: chromatin immunoprecipitation-chip, cellular response to heat
- NSG1 (YHR133C), Nsg1p: chromatin immunoprecipitation-chip, cellular response to heat
- MPC2 (YHR162W), mitochondrial pyruvate carrier: chromatin immunoprecipitation-chip, cellular response to heat
- OYE2 (YHR179W), NADPH dehydrogenase: chromatin immunoprecipitation-chip, cellular response to heat
- PIG2 (YIL045W), putative protein phosphatase regulator PIG2: chromatin immunoprecipitation-chip, cellular response to heat
- MET28 (YIR017C), Met28p: chromatin immunoprecipitation-chip, cellular response to heat
- TPH3 (YJL016W), Tph3p: chromatin immunoprecipitation-chip, cellular response to heat
- MHP1 (YJL042W), Mhp1p: chromatin immunoprecipitation-chip, cellular response to heat
- NET1 (YJL076W), Net1p: chromatin immunoprecipitation-chip, cellular response to heat
- ICS3 (YJL077C), Ics3p: chromatin immunoprecipitation-chip, cellular response to heat
- ARG3 (YJL088W), ornithine carbamoyltransferase: chromatin immunoprecipitation-chip, cellular response to heat
- YJL107C, uncharacterized protein: chromatin immunoprecipitation-chip, cellular response to heat
- LSO1 (YJR005C-A), Lso1p: chromatin immunoprecipitation-chip, cellular response to heat
- RSM7 (YJR113C), mitochondrial 37S ribosomal protein uS7m RSM7: chromatin immunoprecipitation-chip, cellular response to heat
- YJR115W, uncharacterized protein: chromatin immunoprecipitation-chip, cellular response to heat
- ATP7 (YKL016C), F1F0 ATP synthase subunit d: chromatin immunoprecipitation-chip, cellular response to heat
- TUL1 (YKL034W), ubiquitin-protein ligase TUL1: chromatin immunoprecipitation-chip, cellular response to heat
- UGP1 (YKL035W), UTP glucose-1-phosphate uridylyltransferase: chromatin immunoprecipitation-chip, cellular response to heat
- AIM26 (YKL037W), Aim26p: chromatin immunoprecipitation-chip, cellular response to heat
- DHR2 (YKL078W), RNA helicase: chromatin immunoprecipitation-chip, cellular response to heat
- DBR1 (YKL149C), RNA lariat debranching enzyme: chromatin immunoprecipitation-chip, cellular response to heat
- MST1 (YKL194C), threonine--tRNA ligase MST1: chromatin immunoprecipitation-chip, cellular response to heat
- CCP1 (YKR066C), cytochrome-c peroxidase: chromatin immunoprecipitation-chip, cellular response to heat
- SPA2 (YLL021W), Spa2p: chromatin immunoprecipitation-chip, cellular response to heat
- YBT1 (YLL048C), bile acid-transporting ATPase YBT1: chromatin immunoprecipitation-chip, cellular response to heat
- AQY2 (YLL052C), Aqy2p: chromatin immunoprecipitation-chip, cellular response to heat
- IZH3 (YLR023C), Izh3p: chromatin immunoprecipitation-chip, cellular response to heat
- PDC1 (YLR044C), indolepyruvate decarboxylase 1: chromatin immunoprecipitation-chip, cellular response to heat
- MLO50 (YLR049C), Mlo50p: chromatin immunoprecipitation-chip, cellular response to heat
- SPT8 (YLR055C), SAGA complex subunit SPT8: chromatin immunoprecipitation-chip, cellular response to heat
- SHM2 (YLR058C), glycine hydroxymethyltransferase SHM2: chromatin immunoprecipitation-chip, cellular response to heat
- RPL22A (YLR061W), 60S ribosomal protein eL22 RPL22A: chromatin immunoprecipitation-chip, cellular response to heat
- GAL2 (YLR081W), galactose permease GAL2: chromatin immunoprecipitation-chip, cellular response to heat
- APC9 (YLR102C), anaphase promoting complex subunit 9: chromatin immunoprecipitation-chip, cellular response to heat
- YPS1 (YLR120C), aspartyl protease: chromatin immunoprecipitation-chip, cellular response to heat
- YPS3 (YLR121C), aspartyl protease: chromatin immunoprecipitation-chip, cellular response to heat
- UPS2 (YLR168C), Ups2p: chromatin immunoprecipitation-chip, cellular response to heat
- TFS1 (YLR178C), Tfs1p: chromatin immunoprecipitation-chip, cellular response to heat
- ECM22 (YLR228C), Ecm22p: chromatin immunoprecipitation-chip, cellular response to heat
- GSY2 (YLR258W), glycogen (starch) synthase GSY2: chromatin immunoprecipitation-chip, cellular response to heat
- TMA10 (YLR327C), Tma10p: chromatin immunoprecipitation-chip, cellular response to heat
- NMA1 (YLR328W), nicotinamide-nucleotide adenylyltransferase NMA1: chromatin immunoprecipitation-chip, cellular response to heat
- DIC1 (YLR348C), Dic1p: chromatin immunoprecipitation-chip, cellular response to heat
- COX8 (YLR395C), cytochrome c oxidase subunit VIII: chromatin immunoprecipitation-chip, cellular response to heat
- GLO1 (YML004C), lactoylglutathione lyase GLO1: chromatin immunoprecipitation-chip, cellular response to heat
- TSL1 (YML100W), trehalose 6-phosphate synthase/phosphatase complex subunit: chromatin immunoprecipitation-chip, cellular response to heat
- YML100W-A, uncharacterized protein: chromatin immunoprecipitation-chip, cellular response to heat
- CUE4 (YML101C), Cue4p: chromatin immunoprecipitation-chip, cellular response to heat
- ATR1 (YML116W), borate transporter: chromatin immunoprecipitation-chip, cellular response to heat
- GTR1 (YML121W), Rag GTPase GTR1: chromatin immunoprecipitation-chip, cellular response to heat
- PLB1 (YMR008C), lysophospholipase: chromatin immunoprecipitation-chip, cellular response to heat
- CTF13 (YMR094W), Ctf13p: chromatin immunoprecipitation-chip, cellular response to heat
- YPK2 (YMR104C), putative protein kinase YPK2: chromatin immunoprecipitation-chip, cellular response to heat
- PGM2 (YMR105C), phosphoglucomutase PGM2: chromatin immunoprecipitation-chip, cellular response to heat
- YMR105W-A, uncharacterized protein: chromatin immunoprecipitation-chip, cellular response to heat
- ADE17 (YMR120C), bifunctional phosphoribosylaminoimidazolecarboxamide formyltransferase/IMP cyclohydrolase ADE17: chromatin immunoprecipitation-chip, cellular response to heat
- REC114 (YMR133W), Rec114p: chromatin immunoprecipitation-chip, cellular response to heat
- GID8 (YMR135C), glucose-induced degradation complex subunit GID8: chromatin immunoprecipitation-chip, cellular response to heat
- DDR48 (YMR173W), DNA damage-responsive protein 48: chromatin immunoprecipitation-chip, cellular response to heat
- ICY1 (YMR195W), Icy1p: chromatin immunoprecipitation-chip, cellular response to heat
- TRS130 (YMR218C), transport protein particle complex II subunit TRS130: chromatin immunoprecipitation-chip, cellular response to heat
- HOR7 (YMR251W-A), Hor7p: chromatin immunoprecipitation-chip, cellular response to heat
- YMR265C, uncharacterized protein: chromatin immunoprecipitation-chip, cellular response to heat
- OCA2 (YNL056W), Oca2p: chromatin immunoprecipitation-chip, cellular response to heat
- NOP2 (YNL061W), rRNA (cytosine-C5-)-methyltransferase NOP2: chromatin immunoprecipitation-chip, cellular response to heat
- GCD10 (YNL062C), tRNA 1-methyladenosine methyltransferase subunit GCD10: chromatin immunoprecipitation-chip, cellular response to heat
- AQR1 (YNL065W), Aqr1p: chromatin immunoprecipitation-chip, cellular response to heat
- APJ1 (YNL077W), Apj1p: chromatin immunoprecipitation-chip, cellular response to heat
- NIS1 (YNL078W), Nis1p: chromatin immunoprecipitation-chip, cellular response to heat
- TPM1 (YNL079C), tropomyosin TPM1: chromatin immunoprecipitation-chip, cellular response to heat
- YNL193W, uncharacterized protein: chromatin immunoprecipitation-chip, cellular response to heat
- YNL194C, uncharacterized protein: chromatin immunoprecipitation-chip, cellular response to heat
- ADE12 (YNL220W), adenylosuccinate synthase: chromatin immunoprecipitation-chip, cellular response to heat
- POP1 (YNL221C), ribonuclease P/MRP protein subunit POP1: chromatin immunoprecipitation-chip, cellular response to heat
- ATG2 (YNL242W), Atg2p: chromatin immunoprecipitation-chip, cellular response to heat
- YNR014W, uncharacterized protein: chromatin immunoprecipitation-chip, cellular response to heat
- EGO4 (YNR034W-A), Ego4p: chromatin immunoprecipitation-chip, cellular response to heat
- YOL014W, uncharacterized protein: chromatin immunoprecipitation-chip, cellular response to heat
- OPI10 (YOL032W), Opi10p: chromatin immunoprecipitation-chip, cellular response to heat
- RRT8 (YOL048C), Rrt8p: chromatin immunoprecipitation-chip, cellular response to heat
- PHM7 (YOL084W), Phm7p: chromatin immunoprecipitation-chip, cellular response to heat
- PTH4 (YOL114C), Pth4p: chromatin immunoprecipitation-chip, cellular response to heat
- YOR011W-A, uncharacterized protein: chromatin immunoprecipitation-chip, cellular response to heat
- DPI34 (YOR114W), mitochondrial HMG-box protein CIM1: chromatin immunoprecipitation-chip, cellular response to heat
- PFY1 (YOR122C), profilin: chromatin immunoprecipitation-chip, cellular response to heat
- BAG7 (YOR134W), GTPase-activating protein BAG7: chromatin immunoprecipitation-chip, cellular response to heat
- PDR5 (YOR153W), ATP-binding cassette multidrug transporter PDR5: chromatin immunoprecipitation-chip, cellular response to heat
- GLN4 (YOR168W), glutamine--tRNA ligase: chromatin immunoprecipitation-chip, cellular response to heat
- LCB4 (YOR171C), sphinganine kinase LCB4: chromatin immunoprecipitation-chip, cellular response to heat
- MCA1 (YOR197W), Ca(2+)-dependent cysteine protease MCA1: chromatin immunoprecipitation-chip, cellular response to heat
- ISU2 (YOR226C), putative iron-binding protein ISU2: chromatin immunoprecipitation-chip, cellular response to heat
- WTM1 (YOR230W), transcriptional modulator: chromatin immunoprecipitation-chip, cellular response to heat
- TPO4 (YOR273C), Tpo4p: chromatin immunoprecipitation-chip, cellular response to heat
- CIP1 (YPL014W), Cip1p: chromatin immunoprecipitation-chip, cellular response to heat
- HST2 (YPL015C), histone deacetylase HST2: chromatin immunoprecipitation-chip, cellular response to heat
- SWI1 (YPL016W), Swi1p: chromatin immunoprecipitation-chip, cellular response to heat
- IRC15 (YPL017C), Irc15p: chromatin immunoprecipitation-chip, cellular response to heat
- LGE1 (YPL055C), Lge1p: chromatin immunoprecipitation-chip, cellular response to heat
- IDI1 (YPL117C), isopentenyl-diphosphate delta-isomerase IDI1: chromatin immunoprecipitation-chip, cellular response to heat
- ISU1 (YPL135W), iron-binding protein ISU1: chromatin immunoprecipitation-chip, cellular response to heat
- GIP3 (YPL137C), protein phosphatase regulator GIP3: chromatin immunoprecipitation-chip, cellular response to heat
- PEP4 (YPL154C), proteinase A: chromatin immunoprecipitation-chip, cellular response to heat
- PRM4 (YPL156C), pheromone-regulated protein PRM4: chromatin immunoprecipitation-chip, cellular response to heat
- CBC2 (YPL178W), nuclear cap-binding protein subunit CBC2: chromatin immunoprecipitation-chip, cellular response to heat
- ATG41 (YPL250C), Atg41p: chromatin immunoprecipitation-chip, cellular response to heat
- SAM3 (YPL274W), bifunctional polyamine/amino acid permease SAM3: chromatin immunoprecipitation-chip, cellular response to heat
- HAA1 (YPR008W), Haa1p: chromatin immunoprecipitation-chip, cellular response to heat
- SUT2 (YPR009W), Sut2p: chromatin immunoprecipitation-chip, cellular response to heat
- CUR1 (YPR158W), Cur1p: chromatin immunoprecipitation-chip, cellular response to heat
- GPH1 (YPR160W), glycogen phosphorylase: chromatin immunoprecipitation-chip, cellular response to heat
